EC 2.7.1.24, dephospho-CoA kinase (SABIO-RK enzyme)
Other names: ATP:3'-dephospho-CoA 3'-phosphotransferase; dephosphocoenzyme A kinase (phosphorylating); 3'-dephospho-CoA kinase; dephosphocoenzyme A kinase; ATP:dephospho-CoA 3'-phosphotransferase
Class: Transferases > Transferring phosphorous-containing groups > Phosphotransferases with an alcohol group as acceptor

Reactions measured:
- ATP + Dephospho-CoA <-> ADP + Coenzyme A
- ATP + 3'-Dephospho-ethyldethia-CoA <-> ADP + Ethyldethia-coenzyme A